EC 6.2.1.17: propionate-CoA ligase (BRENDA)
Reaction: ATP + propanoate + CoA = AMP + diphosphate + propanoyl-CoA
Class: Ligases > Forming carbon-sulfur bonds > Acid-thiol ligases
Synonyms: Propionyl-CoA synthetase, Synthetase, propionyl coenzyme A, Propionate-CoA synthetase, Propionyl CoA synthetase, Propionyl-CoA synthase, Propionyl-coenzyme A synthetase, PrpE, 3-hydroxypropionyl-coenzyme A synthetase, 3-hydroxypropionyl-CoA synthetase, ACSS3
BRENDA pathways: CO2 fixation in Crenarchaeota; acetate fermentation; alanine metabolism; isoleucine metabolism; lipid metabolism; propanol degradation
KEGG pathways: Biosynthesis of secondary metabolites; Butanoate metabolism; Glycolysis / Gluconeogenesis; Glyoxylate and dicarboxylate metabolism; Methane metabolism; Microbial metabolism in diverse environments; Propanoate metabolism
MetaCyc pathways: 2-methylcitrate cycle I; 2-methylcitrate cycle II; 3-hydroxypropanoate cycle; 3-hydroxypropanoate/4-hydroxybutanate cycle; L-isoleucine biosynthesis IV; acetate and ATP formation from acetyl-CoA III; acetate conversion to acetyl-CoA; acrylate degradation II; beta-alanine biosynthesis II; chitin deacetylation; cis-geranyl-CoA degradation; ethanol degradation II; ethanol degradation III; ethanol degradation IV; glyoxylate assimilation; reductive glycine pathway of autotrophic CO2 fixation

Murrell, J.C.; Ashaf, W. Cell-free assay methods for enzymes of propane utilization (1990), Methods Enzymol., 188, 26-32.
Organisms: Rhodococcus rhodochrous, Rhodococcus rhodochrous PNKb1
Natural substrates and products: ATP + propanoate + CoA -> ? (propanoate resulting from the terminal oxidation of propane to 1-propanol and oxidation of 1-propanol via the propanal dehydrogenase may be further metabolized via propanoyl-CoA synthetase) [Rhodococcus rhodochrous, Rhodococcus rhodochrous PNKb1]
Substrates and products: ATP + propanoate + CoA -> AMP + diphosphate + propanoyl-CoA [Rhodococcus rhodochrous, Rhodococcus rhodochrous PNKb1]

Krahenbuhl, S.; Brass, E.P. Inhibition of hepatic propionyl-CoA synthetase activity by organic acids (1991), Biochem. Pharmacol., 41, 1015-1023.
Organisms: Rattus norvegicus
Natural substrates and products: ATP + propanoate + CoA -> ? (intracellular accumulation of propanoyl-CoA is associated with impairment of important heptic metabolic pathways. Since propanoate absorbed from the intestine can be converted to propanoyl-CoA in the liver, inhibition of propanoyl-CoA synthesis from propanoate and CoA may provide a strategy for decreasing toxicity from plasma propanoate)
Substrates and products: ATP + propanoate + CoA -> AMP + diphosphate + propanoyl-CoA
Inhibitors (-): 4-nitrobenzoate (inhibition of propanoyl-CoA formation in solubilized mitochondria); Butyrate (inhibition of propanoyl-CoA formation in solubilized mitochondria); Octanoate (inhibition of propanoyl-CoA formation in solubilized mitochondria); salicylate (inhibition of propanoyl-CoA formation in solubilized mitochondria)
Localisation: mitochondrion
Source tissue: liver

Garrastazu, C.; Gimenez, M.J.; Iniesta, M.P.; Aranguez, M.I.; Ruiz-Amil, M. Propionyl-CoA synthetase in mammary gland and liver of cows (1991), Rev. Esp. Fisiol., 47, 63-68.
Organisms: Bos taurus
Protein: calf and midlactation cow
Substrates and products: ATP + acetate + CoA -> AMP + diphosphate + acetyl-CoA (22% of the activity relative to propanonate); ATP + butyrate + CoA -> AMP + diphosphate + butyryl-CoA (27% of the activity relative to propanoate); ATP + propanoate + CoA -> AMP + diphosphate + propanoyl-CoA
Metals and ions: Mg2+ (required); Mg2+ (Km: 5.5 mM for cow liver enzyme, Km: 1.6 mM for mammary gland enzyme)
Inhibitors (-): ATP (substrate inhibition at high concentrations, above 20 mM for the liver enzyme and above 10 mM for the mammary gland enzyme)
KM: 0.9 mM for CoA (cow liver enzyme); 1 mM for CoA (mammary gland enzyme, cow); 1.1 mM for ATP (mammary gland enzyme, cow); 1.3 mM for propanoate (mamary gland enzyme, cow,); 4.8 mM for ATP (cow liver enzyme); 5.3 mM for propanoate (cow liver enzyme)
Source tissue: liver; mammary gland (of midlactation cow, no activity in calf)
pH optimum: 7.5-8.5 (cow liver enzyme); 8-9 (mammary gland enzyme, cow)
Temperature optimum: 40 °C (cow liver enzyme); 50 °C (mammary gland enzyme, cow)
pH stability: 8-9 (cow liver enzyme); 8.5-9 (mammary gland enzyme, cow)
Thermal stability: 30 °C (5 min, maximal stability, cow liver and mammary gland enzymes)

Ricks, C.A.; Cook, R.M. Partial purification of enzymes of bovine kidney mitochondria activating volatile fatty acids (1981), J. Dairy Sci., 64, 2344-2349.
Organisms: Bos taurus
Protein: lactating Holstein cow
Natural substrates and products: activates volatile fatty acids
Substrates and products: ATP + acetate + CoA -> AMP + diphosphate + acetyl-CoA; ATP + acrylate + CoA -> AMP + diphosphate + acryloyl-CoA (82% of the activity relative to propanoate); ATP + butyrate + CoA -> AMP + diphosphate + butyryl-CoA; ATP + crotonate + CoA -> AMP + diphosphate + crotonyl-CoA (24% of the activity relative to propanoate); ATP + fumarate + CoA -> AMP + diphosphate + fumaroyl-CoA (14% of the activity relative to propanoate); ATP + propanoate + CoA -> AMP + diphosphate + propanoyl-CoA
KM: 2.11 mM for propanoate
Specific activity: 0.325 µmol/min/mg
Localisation: mitochondrion
Source tissue: kidney
Purification: partial

Groot, P.H.E. The activation of short-chain fatty acids by the soluble fraction of guinea-pig heart and liver mitochondria. The search for a distinct propionyl-CoA synthetase (1975), Biochim. Biophys. Acta, 380, 12-20.
Organisms: Cavia porcellus
Substrates and products: ATP + acetate + CoA -> AMP + diphosphate + acetyl-CoA; ATP + butyrate + CoA -> AMP + diphosphate + butyryl-CoA; ATP + propanoate + CoA -> AMP + diphosphate + propanoyl-CoA
Inhibitors (-): Butyrate (inhibits propanoate activation); Octanoate (inhibits propanoate activation and butyrate activation); propanoate (inhibits acetate activation and butyrate activation)
KM: 0.6 mM for propanoate; 5.4 mM for Butyrate; 11 mM for acetate
Localisation: mitochondrion
Source tissue: liver; heart: no distinct propanoyl-CoA synthetase is present

Reijnierse, G.L.A.; Veldstra, H.; van den Berg, C.J. Radioassay of acetyl-CoA synthetase, propionyl-CoA synthetase and butyryl-CoA synthetase in brain (1976), Anal. Biochem., 72, 614-622.
Organisms: Rattus norvegicus
Substrates and products: ATP + butyrate + CoA -> AMP + diphosphate + butyryl-CoA; ATP + propanoate + CoA -> AMP + diphosphate + propanoyl-CoA
Metals and ions: Mg2+ (optimal concentration: 4.0 mM)
Inhibitors (-): dithiothreitol (5 or 10 mM); GSH (5 or 20 mM); MgCl2 (above 10 mM)
KM: 2.7 mM for propanoate; 4.6 mM for Butyrate
Source tissue: brain
pH optimum: 8
Temperature range: 25-37 °C (at 25°C the activity is 55% of that at 37°C)
Application: analysis (rapid radiochemical assay method with high sensitivity and specificity)

Groot, P.H.E. Acyl-CoA synthetases in guinea-pig mitochondria. Purification and characterization of a distinct propionyl-CoA synthetase (1976), Biochim. Biophys. Acta, 441, 260-267.
Organisms: Cavia porcellus
Substrates and products: ATP + acetate + CoA -> AMP + diphosphate + acetyl-CoA (11% of the activity relative to propanoate); ATP + butyrate + CoA -> AMP + diphosphate + butyryl-CoA (19% of the activity relative to propionate); ATP + propanoate + CoA -> AMP + diphosphate + propanoyl-CoA
KM: 0.43 mM for propanoate; 32 mM for acetate
Localisation: mitochondrion
Source tissue: liver
Stability: freezing leads to a complete loss of activity

Ricks, C.A.; Cook, R.M. Regulation of volatile fatty acid uptake by mitochondrial acyl CoA synthetases of bovine liver (1981), J. Dairy Sci., 64, 2324-2335.
Organisms: Bos taurus
Natural substrates and products: ATP + propanoate + CoA -> ? (the distinct propionyl CoA synthetase regulated by the concentration of propanoate in portal blood is significant because a primary role of ruminant liver is to synthesize glucose from ruminally derived propanoate)
Substrates and products: ATP + acetate + CoA -> AMP + diphosphate + acetyl-CoA (no activity); ATP + acrylate + CoA -> AMP + diphosphate + acryloyl-CoA (85% of the activity relative to propanoate); ATP + butyrate + CoA -> AMP + diphosphate + butyryl-CoA (no activity); ATP + crotonate + CoA -> AMP + diphosphate + crotonyl-CoA (13% of the activity relative to propanoate); ATP + propanoate + CoA -> AMP + diphosphate + propanoyl-CoA; ATP + salicylate + CoA -> AMP + diphosphate + salicyl-CoA (8% of the activity relative to propanoate)
KM: 0.63 mM for CoA; 1.3 mM for propanoate (ATP, propanoate)
Specific activity: 3.36 µmol/min/mg
Localisation: mitochondrion
Source tissue: liver
Subunits: dimer (2 * 35000, SDS-PAGE)
Molecular weight: 35000 Da (2 * 35000, SDS-PAGE); 73400 Da (sucrose density gradient centrifugation)
Storage: -20°C, 10% glycerol, stable for months

Horswill, A.R.; Escalante-Semerena, J.C. Characterization of the propionyl-CoA synthetase (PrpE) enzyme of Salmonella enterica: residue Lys592 is required for propionyl-AMP synthesis (2002), Biochemistry, 41, 2379-2387.
Organisms: Salmonella enterica
Natural substrates and products: ATP + propanoate + CoA -> AMP + diphosphate + propanoyl-CoA (required for propionate catabolism)
Substrates and products: ATP + acetate + CoA -> AMP + diphosphate + acetyl-CoA (very poor substrate); ATP + acrylate + CoA -> AMP + diphosphate + acryloyl-CoA (poor substrate); ATP + butyrate + CoA -> AMP + diphosphate + butyryl-CoA (very poor substrate); ATP + glycine + CoA -> ? (very poor substrate); ATP + glyoxalate + CoA -> ? (poor substrate); ATP + mercaptoacetoacetate + CoA -> AMP + diphosphate + mercaptoacetoacetyl-CoA (very good substrate); ATP + propanoate + CoA -> AMP + diphosphate + propanoyl-CoA (via propionyl-AMP intermediate); propionyl-AMP + CoA => AMP + propanoyl-CoA
Inhibitors (-): adenosine 5'-propyl phosphate (strong inhibition, bi uni uni bi ping pong mechanism); propyl-AMP (competitive with ATP and propionyl-AMP, mixed type inhibition with propionate, uncompetitive with CoA)
Ki: 0.00002 mM for propyl-AMP (competitive with ATP, pH 7.5, 37°C)
KM: 0.02 mM for propionate (pH 7.5, 37°C); 0.023 mM for propionyl-AMP (pH 7.5, 37°C); 0.057 mM for ATP (pH 7.5, 37°C); 0.215 mM for CoA (pH 7.5, 37°C); 0.254 mM for diphosphate (pH 7.5, 37°C); 0.279 mM for Acrylate (pH 7.5, 37°C); 1.7 mM for acetate (pH 7.5, 37°C); 5.6 mM for Butyrate (pH 7.5, 37°C)
kcat: 6 s-1 for Butyrate (pH 7.5, 37°C); 26 s-1 for Acrylate (pH 7.5, 37°C); 32 s-1 for acetate (pH 7.5, 37°C); 33 s-1 for propionate (pH 7.5, 37°C); 34 s-1 for ATP (pH 7.5, 37°C); 42 s-1 for CoA (pH 7.5, 37°C); 78 s-1 for propionyl-AMP (pH 7.5, 37°C); 79 s-1 for diphosphate (pH 7.5, 37°C)
Specific activity: 0.06 µmol/min/mg (native enzyme with glycine as substrate, pH 7.5, 37°C); 0.65 µmol/min/mg (native enzyme with glyoxalate as substrate, pH 7.5, 37°C); 18 µmol/min/mg (native enzyme with mercaptoacetoacetate as substrate, pH 7.5, 37°C); 22 µmol/min/mg (native enzyme with propionate as substrate, pH 7.5, 37°C)
Variants: G245A (58% of activity); G249A (11% of activity); K248A (12% of activity); K248E (6% of activity); K592A (complete loss of activity); K592E (complete loss of activity); P247A (activity almost not affected)
Cloning: expressed in Escherichia coli ER2566
Purification: native and mutant enzymes using chitin affinity chromatography
Application: synthesis (used for incorporation of unusual acyl groups into biopolymers and polyketide antibiotics)

Rajashekhara, E.; Watanabe, K. Propionyl-coenzyme A synthetases of Ralstonia solanacearum and Salmonella choleraesuis display atypical kinetics (2003), FEBS Lett., 556, 143-147.
Organisms: Ralstonia solanacearum, Salmonella enterica
Natural substrates and products: ATP + propanoate + CoA -> AMP + diphosphate + propanoyl-CoA (required for propionate catabolism) [Salmonella enterica, Ralstonia solanacearum]
Substrates and products: ATP + acetate + CoA -> AMP + diphosphate + acetyl-CoA [Salmonella enterica, Ralstonia solanacearum]; ATP + acetate + CoA -> AMP + diphosphate + acetyl-CoA (128% of the activity with propanoate) [Salmonella enterica]; ATP + acetate + CoA -> AMP + diphosphate + acetyl-CoA (150% of the activity with propanoate) [Ralstonia solanacearum]; ATP + acrylate + CoA -> AMP + diphosphate + acryloyl-CoA [Salmonella enterica, Ralstonia solanacearum]; ATP + acrylate + CoA -> AMP + diphosphate + acryloyl-CoA (109% of the activity with propanoate) [Ralstonia solanacearum]; ATP + acrylate + CoA -> AMP + diphosphate + acryloyl-CoA (20% of the activity with propanoate) [Salmonella enterica]; ATP + butyrate + CoA -> AMP + diphosphate + butyryl-CoA [Salmonella enterica, Ralstonia solanacearum]; ATP + butyrate + CoA -> AMP + diphosphate + butyryl-CoA (14% of the activity with propanoate) [Salmonella enterica]; ATP + butyrate + CoA -> AMP + diphosphate + butyryl-CoA (60% of the activity with propanoate) [Ralstonia solanacearum]; ATP + propanoate + CoA -> AMP + diphosphate + propanoyl-CoA [Salmonella enterica, Ralstonia solanacearum]
KM: 0.08 mM for propionate (pH 8.0, 37°C) [Salmonella enterica]; 0.08 mM for propionate (45°C, pH 7.0) [Salmonella enterica]; 0.26 mM for propionate (37°C, pH 8.0) [Ralstonia solanacearum]; 0.26 mM for propionate (pH 8.0, 37°C) [Ralstonia solanacearum]; 0.33 mM for ATP (pH 8.0, 37°C) [Salmonella enterica]; 0.33 mM for ATP (45°C, pH 7.0, cosubstrate: propanoate) [Salmonella enterica]; 0.65 mM for ATP (pH 8.0, 37°C) [Ralstonia solanacearum]; 0.65 mM for ATP (37°C, pH 8.0, cosubstrate: propanoate) [Ralstonia solanacearum]; 0.69 mM for CoA (pH 8.0, 37°C) [Ralstonia solanacearum]; 0.69 mM for CoA (37°C, pH 8.0, cosubstrate: propanoate) [Ralstonia solanacearum]; 0.9 mM for CoA (pH 8.0, 37°C) [Salmonella enterica]; 0.9 mM for CoA (45°C, pH 7.0, cosubstrate: propanoate) [Salmonella enterica]; 1 mM for Acrylate (37°C, pH 8.0) [Ralstonia solanacearum]; 1 mM for Acrylate (pH 8.0, 37°C) [Ralstonia solanacearum]; 1.3 mM for Acrylate (pH 8.0, 37°C) [Salmonella enterica]; 1.3 mM for Acrylate (45°C, pH 7.0) [Salmonella enterica]; 1.9 mM for acetate (37°C, pH 8.0) [Ralstonia solanacearum]; 1.9 mM for acetate (pH 8.0, 37°C) [Salmonella enterica, Ralstonia solanacearum]; 1.9 mM for acetate (45°C, pH 7.0) [Salmonella enterica]; 13 mM for Butyrate (37°C, pH 8.0) [Ralstonia solanacearum]; 13 mM for Butyrate (pH 8.0, 37°C) [Ralstonia solanacearum]; 82 mM for Butyrate (pH 8.0, 37°C) [Salmonella enterica]; 82 mM for Butyrate (45°C, pH 7.0) [Salmonella enterica]
kcat: 0.87 s-1 for Butyrate (pH 8.0, 37°C) [Salmonella enterica]; 0.87 s-1 for Butyrate (45°C, pH 7.0) [Salmonella enterica]; 1 s-1 for CoA (pH 8.0, 37°C) [Salmonella enterica]; 1 s-1 for CoA (45°C, pH 7.0, cosubstrate: propanoate) [Salmonella enterica]; 1.1 s-1 for ATP (pH 8.0, 37°C) [Salmonella enterica]; 1.1 s-1 for Acrylate (pH 8.0, 37°C) [Salmonella enterica]; 1.1 s-1 for Acrylate (45°C, pH 7.0) [Salmonella enterica]; 1.1 s-1 for ATP (45°C, pH 7.0: cosubstrate: propanoate) [Salmonella enterica]; 1.2 s-1 for propionate (pH 8.0, 37°C) [Salmonella enterica]; 1.2 s-1 for propionate (45°C, pH 7.0) [Salmonella enterica]; 1.3 s-1 for Acrylate (pH 8.0, 37°C) [Ralstonia solanacearum]; 1.3 s-1 for Acrylate (37°C, pH 8.0) [Ralstonia solanacearum]; 1.5 s-1 for ATP (pH 8.0, 37°C) [Ralstonia solanacearum]; 1.5 s-1 for ATP (37°C, pH 8.0, cosubstrate: propanoate) [Ralstonia solanacearum]; 1.7 s-1 for Butyrate (pH 8.0, 37°C) [Ralstonia solanacearum]; 1.7 s-1 for Butyrate (37°C, pH 8.0) [Ralstonia solanacearum]; 1.8 s-1 for propionate (pH 8.0, 37°C) [Ralstonia solanacearum]; 1.8 s-1 for propionate (37°C, pH 8.0) [Ralstonia solanacearum]; 2.4 s-1 for CoA (pH 8.0, 37°C) [Ralstonia solanacearum]; 2.4 s-1 for CoA (37°C, pH 8.0, cosubstrate: propanoate) [Ralstonia solanacearum]; 4.8 s-1 for acetate (pH 8.0, 37°C) [Salmonella enterica]; 4.8 s-1 for acetate (45°C, pH 7.0) [Salmonella enterica]; 6.8 s-1 for acetate (pH 8.0, 37°C) [Ralstonia solanacearum]; 6.8 s-1 for acetate (37°C, pH 8.0) [Ralstonia solanacearum]
Subunits: monomer (1 * 70000, equal molecular weights in SDS-PAGE and gel filtration) [Salmonella enterica, Ralstonia solanacearum]
Molecular weight: 70000 Da (SDS-PAGE, gel filtration) [Salmonella enterica, Ralstonia solanacearum]; 70900 Da (calculated from amino acid sequence) [Ralstonia solanacearum]; 71300 Da (calculated from amino acid sequence) [Salmonella enterica]
pH optimum: 7 [Salmonella enterica]; 7 (at 45°C) [Salmonella enterica]; 8 [Ralstonia solanacearum]; 8 (at 37°C) [Ralstonia solanacearum]
Temperature optimum: 37 °C [Ralstonia solanacearum]; 45 °C [Salmonella enterica]
pH stability: 5 (almost complete loss of activity within 30 min) [Salmonella enterica, Ralstonia solanacearum]; 9 (stable) [Salmonella enterica, Ralstonia solanacearum]
Thermal stability: 40 °C (unstable above 40°C) [Salmonella enterica, Ralstonia solanacearum]
Cloning: expressed in Escherichia coli Rosetta(DE3) [Salmonella enterica, Ralstonia solanacearum]; expression in Escherichia coli [Salmonella enterica, Ralstonia solanacearum]
Purification: recombinant [Salmonella enterica, Ralstonia solanacearum]; recombinant enzyme using His-tag [Salmonella enterica, Ralstonia solanacearum]
Names used: Propionyl-coenzyme A synthetase [Salmonella enterica, Ralstonia solanacearum]; PrpE [Salmonella enterica, Ralstonia solanacearum]

Palacios, S.; Starai, V.J.; Escalante-Semerena, J.C. Propionyl coenzyme A is a common intermediate in the 1,2-propanediol and propionate catabolic pathways needed for expression of the prpBCDE operon during growth of Salmonella enterica on 1,2-propanediol (2003), J. Bacteriol., 185, 2802-2810.
Organisms: Salmonella enterica, Salmonella enterica LT2
Natural substrates and products: ATP + propanoate + CoA -> AMP + diphosphate + propanoyl-CoA (required for propionate catabolism, recapture of exogenous propionate) [Salmonella enterica, Salmonella enterica LT2]
Substrates and products: ATP + propanoate + CoA -> AMP + diphosphate + propanoyl-CoA [Salmonella enterica, Salmonella enterica LT2]
Cloning: complementation studies [Salmonella enterica]

Alber, B.E.; Fuchs, G. Propionyl-coenzyme A synthase from Chloroflexus aurantiacus, a key enzyme of the 3-hydroxypropionate cycle for autotrophic CO2 fixation (2002), J. Biol. Chem., 277, 12137-12143.
Organisms: Chloroflexus aurantiacus, Chloroflexus aurantiacus OK-70-fl / DSM 636
Protein: Q8VRG6 [Chloroflexus aurantiacus, Chloroflexus aurantiacus OK-70-fl / DSM 636]
Natural substrates and products: ATP + 3-hydroxypropionate + CoA + NADPH -> AMP + diphosphate + NADP+ + propionyl-CoA (involved in CO2 fixation via 3-hydroxypropionate cycle) [Chloroflexus aurantiacus, Chloroflexus aurantiacus OK-70-fl / DSM 636]
Substrates and products: ATP + 3-hydroxypropionate + CoA + NADPH -> AMP + diphosphate + NADP+ + propionyl-CoA (three-step reaction with 3-hydroxypropionyl-CoA and acryly-CoA as intermediates) [Chloroflexus aurantiacus, Chloroflexus aurantiacus OK-70-fl / DSM 636]; ATP + acrylate + CoA + NADPH -> AMP + diphosphate + NADP+ + propionyl-CoA (same activity as with 3-hydroxypropionate) [Chloroflexus aurantiacus, Chloroflexus aurantiacus OK-70-fl / DSM 636]; GTP + 3-hydroxypropionate + CoA + NADPH -> GMP + diphosphate + NADP+ + propionyl-CoA (24% of activity) [Chloroflexus aurantiacus, Chloroflexus aurantiacus OK-70-fl / DSM 636]; no activity with glycolate, malonate, beta-alanine, 3-hydroxybutyrate, or crotonate [Chloroflexus aurantiacus, Chloroflexus aurantiacus OK-70-fl / DSM 636]; UTP + 3-hydroxypropionate + CoA + NADPH -> UMP + diphosphate + NADP+ + propionyl-CoA (20% of activity) [Chloroflexus aurantiacus]
Metals and ions: Cs+ (can partially substitute for K+) [Chloroflexus aurantiacus]; K+ (required, half aximal activity at 4 mM) [Chloroflexus aurantiacus]; Mg2+ (required) [Chloroflexus aurantiacus]; NH4+ (can partially substitute for K+) [Chloroflexus aurantiacus]; Rb+ (can partially substitute for K+) [Chloroflexus aurantiacus]
KM: 0.01 mM for NADPH (pH 7.8, 55°C) [Chloroflexus aurantiacus]; 0.01 mM for CoA (pH 7.8, 55°C) [Chloroflexus aurantiacus]; 0.015 mM for 3-hydroxypropionate (pH 7.8, 55°C) [Chloroflexus aurantiacus]; 0.05 mM for ATP (pH 7.8, 55°C) [Chloroflexus aurantiacus]
kcat: 12 s-1 for 3-hydroxypropionate (pH 7.8, 55°C) [Chloroflexus aurantiacus]
Specific activity: 2.5 µmol/min/mg (purified enzyme, pH 7.8, 55°C) [Chloroflexus aurantiacus]
Subunits: homotrimer or homotetramer [Chloroflexus aurantiacus]
Molecular weight: 185000 Da (SDS-PAGE) [Chloroflexus aurantiacus]; 500000-800000 Da (gel filtration) [Chloroflexus aurantiacus]
Thermal stability: 65 °C (stable for at least 15 min in presence of 20% glycerol and 1 mM dithioerythreitol) [Chloroflexus aurantiacus]
Storage: -20°C, 20% glycerol, 1 mM dithioerythreitol, stable for several weeks [Chloroflexus aurantiacus]

Horswill, A.R.; Escalante-Semerena, J.C. The prpE gene of Salmonella typhimurium LT2 encodes propionyl-CoA synthetase (1999), Microbiology, 145, 1381-1388.
Organisms: Salmonella enterica subsp. enterica serovar Typhimurium
Natural substrates and products: ATP + propanoate + CoA -> AMP + diphosphate + propanoyl-CoA (required for propionate catabolism)
Substrates and products: ATP + acetate + CoA -> AMP + diphosphate + acetyl-CoA (48% of the activity relative to propanoate); ATP + propanoate + CoA -> AMP + diphosphate + propanoyl-CoA; no activity with butyrate, GTP, ITP, CTP and TTP
Metals and ions: Mg2+ (required)
Specific activity: 0.3 µmol/min/mg (pH 7.5, 37°C, with acetate as substrate); 0.63 µmol/min/mg (pH 7.5, 37°C, with propanoate as substrate)
Localisation: inclusion body (small quantity of enzyme); soluble
Molecular weight: 70000 Da (SDS-PAGE)
Cloning: overexpressed in strain JE4184

Wong, M.S.; Causey, T.B.; Mantzaris, N.; Bennett, G.N.; San, K. Engineering poly(3-hydroxybutyrate-co-3-hydroxyvalerate) copolymer composition in E. coli (2008), Biotechnol. Bioeng., 99, 919-928.
Organisms: Salmonella enterica
Protein: gene prpE
Natural substrates and products: ATP + propanoate + CoA -> AMP + diphosphate + propanoyl-CoA
Cofactors: ATP
Metals and ions: Mg2+
Variants: coexpression of the enzyme from Salmonella enterica together with the polyhydroxyalkanoate synthesis operon phaBCA from Ralstonia eutropha in Escherichia coli to produce poly(3-hydroxybutyrate-co-3-hydroxyvalerate) (PHBV) of specified composition between 5% and 18% HV, Metabolic pathways for PHBV synthesis, overview
pH optimum: 7.5 (assay at)
Temperature optimum: 37 °C (assay at)
Cloning: gene prpE, expression in Escherichia coli under the control of the IPTG-inducible tac promoter PtaclacUV5
Names used: PrpE

Alber, B.E.; Kung, J.W.; Fuchs, G. 3-Hydroxypropionyl-coenzyme A synthetase from Metallosphaera sedula, an enzyme involved in autotrophic CO2 fixation (2008), J. Bacteriol., 190, 1383-1389.
Organisms: Metallosphaera sedula, Sulfurisphaera tokodaii, Metallosphaera sedula DSM 5348
Protein: Msed_1456 (A4YGR1) [Metallosphaera sedula]
Natural substrates and products: ATP + 3-hydroxypropanoate + CoA -> AMP + diphosphate + 3-hydroxypropanoyl-CoA [Sulfurisphaera tokodaii, Metallosphaera sedula, Metallosphaera sedula DSM 5348]
Substrates and products: ATP + acetate + CoA -> AMP + diphosphate + acetyl-CoA [Sulfurisphaera tokodaii]; ATP + acrylate + CoA -> AMP + diphosphate + acryloyl-CoA [Metallosphaera sedula, Metallosphaera sedula DSM 5348]; ATP + acrylate + CoA -> AMP + diphosphate + acrylyl-CoA [Sulfurisphaera tokodaii]; ATP + butyrate + CoA -> AMP + diphosphate + butyryl-CoA [Sulfurisphaera tokodaii]; ATP + propanoate + CoA -> AMP + diphosphate + propanoyl-CoA [Sulfurisphaera tokodaii, Metallosphaera sedula, Metallosphaera sedula DSM 5348]; the recombinant enzyme not only activates 3-hydroxypropionate to its CoA ester but also activates propionate, acrylate, acetate, and butyrate with reduced substrates affinities compared to propionate and 3-hydroxypropionate [Sulfurisphaera tokodaii]
Cofactors: ATP [Sulfurisphaera tokodaii, Metallosphaera sedula]
Metals and ions: Mg2+ [Sulfurisphaera tokodaii, Metallosphaera sedula]
Activators (+): 3-hydroxypropionyl-CoA synthetase is up-regulated eightfold in autotrophically versus heterotrophically grown Metallosphaera sedula [Metallosphaera sedula]
KM: the dependency of the 3-hydroxypropionyl-CoA synthetase with respect to CoA does not follow Michaelis-Menten kinetics, overview [Metallosphaera sedula]; 0.045 mM for ATP (pH 8.4, 65°C) [Metallosphaera sedula]; 0.11 mM for ATP (pH 8.4, 65°C) [Sulfurisphaera tokodaii]; 0.12 mM for propanoate (pH 8.4, 45°C, coupled spectrophotometric assay) [Metallosphaera sedula]; 0.18 mM for 3-hydroxypropanoate (pH 8.4, 65°C) [Metallosphaera sedula]; 0.19 mM for 3-hydroxypropanoate (pH 8.4, 65°C) [Sulfurisphaera tokodaii]; 1.42 mM for Acrylate (pH 8.4, 45°C, coupled spectrophotometric assay) [Metallosphaera sedula]
kcat: 5.4 s-1 for Acrylate (pH 8.4, 45°C, coupled spectrophotometric assay) [Metallosphaera sedula]; 5.6 s-1 for propanoate (pH 8.4, 45°C, coupled spectrophotometric assay) [Metallosphaera sedula]; 8 s-1 for 3-hydroxypropanoate (pH 8.4, 65°C) [Sulfurisphaera tokodaii]; 23 s-1 for 3-hydroxypropanoate (pH 8.4, 65°C) [Metallosphaera sedula]
Specific activity: 0.012 µmol/min/mg (heterotrophic grown cells) [Metallosphaera sedula]; 0.091 µmol/min/mg (autotrophic grown cells) [Metallosphaera sedula]; 6.7 µmol/min/mg (purified recombinant enzyme) [Sulfurisphaera tokodaii]; 18 µmol/min/mg (purified native enzyme) [Metallosphaera sedula]
Source tissue: autotrophically grown cells [Metallosphaera sedula]
Subunits: dimer (2 * 74000) [Sulfurisphaera tokodaii]; tetramer (4 * 78000) [Metallosphaera sedula]
Molecular weight: 74000 Da (2 * 74000) [Sulfurisphaera tokodaii]; 78000 Da (4 * 78000) [Metallosphaera sedula]; 140000 Da (recombinant enzyme, gel filtration) [Sulfurisphaera tokodaii]; 340000 Da (gel filtration) [Metallosphaera sedula]
pH optimum: 8.4 (assay at) [Sulfurisphaera tokodaii, Metallosphaera sedula]
Temperature optimum: 65 °C (assay at) [Sulfurisphaera tokodaii, Metallosphaera sedula]
Cloning: expression of the His-tagged enzyme in Escherichia coli [Sulfurisphaera tokodaii]
Purification: native enzyme 95fold to homogeneity by ammonium sulfate fractionation, hydrophobic interaction, anion exchange and adsorption chromatography, followed by gel filtration [Metallosphaera sedula]; recombinant His-tagged enzyme from Escherichia coli [Sulfurisphaera tokodaii]
Names used: 3-hydroxypropionyl-CoA synthetase [Sulfurisphaera tokodaii, Metallosphaera sedula]; 3-hydroxypropionyl-coenzyme A synthetase [Sulfurisphaera tokodaii, Metallosphaera sedula]

Han, S.J.; Park, S.W.; Park, B.W.; Sim, S.J. Selective production of epothilone B by heterologous expression of propionyl-CoA synthetase in Sorangium cellulosum (2008), J. Microbiol. Biotechnol., 18, 135-137.
Organisms: Ralstonia solanacearum
Protein: gene prpE
Natural substrates and products: ATP + propanoate + CoA -> AMP + diphosphate + propanoyl-CoA (propionyl-CoA is a potent precursor of epothilone B, a potential anti-cancer agent)
Substrates and products: ATP + propanoate + CoA -> AMP + diphosphate + propanoyl-CoA
Cofactors: ATP
Metals and ions: Mg2+
Cloning: gene prpE, functional expression in Sorangium cellulosum So ce90 leading to a significant increase in the resolution of epothilones B/A, with an epothilone B to A ratio of 127 to 1, which is 100times higher than that of the wild-type cells
Names used: Propionyl-CoA synthetase

Yang, J.E.; Choi, Y.J.; Lee, S.J.; Kang, K.H.; Lee, H.; Oh, Y.H.; Lee, S.H.; Park, S.J.; Lee, S.Y. Metabolic engineering of Escherichia coli for biosynthesis of poly(3-hydroxybutyrate-co-3-hydroxyvalerate) from glucose (2014), Appl. Microbiol. Biotechnol., 98, 95-104.
Organisms: Cupriavidus necator, Cupriavidus necator BV3
Natural substrates and products: ATP + propanoate + CoA -> AMP + diphosphate + propanoyl-CoA [Cupriavidus necator, Cupriavidus necator BV3]
Cofactors: ATP [Cupriavidus necator]
Cloning: expressed in Escherichia coli XL1-Blue cells [Cupriavidus necator]
Names used: Propionyl-CoA synthase [Cupriavidus necator]; PrpE [Cupriavidus necator]

Armando, J.W.; Boghigian, B.A.; Pfeifer, B.A. LC-MS/MS quantification of short-chain acyl-CoAs in Escherichia coli demonstrates versatile propionyl-CoA synthetase substrate specificity (2012), Lett. Appl. Microbiol., 54, 140-148.
Organisms: Ralstonia solanacearum
Natural substrates and products: ATP + propanoate + CoA -> AMP + diphosphate + propanoyl-CoA
Cofactors: ATP
Subunits: x * 68700, estimated from SDS-PAGE
Molecular weight: 68700 Da (x * 68700, estimated from SDS-PAGE)
Cloning: expressed in Escherichia coli strain BAP1
Names used: Propionyl-CoA synthase; PrpE

Yoshimura, Y.; Araki, A.; Maruta, H.; Takahashi, Y.; Yamashita, H. Molecular cloning of rat acss3 and characterization of mammalian propionyl-CoA synthetase in the liver mitochondrial matrix (2017), J. Biochem., 161, 279-289 .
Organisms: Rattus norvegicus
Protein: Acss3 (A0A0G2K047)
Natural substrates and products: ATP + propanoate + CoA -> AMP + diphosphate + propanoyl-CoA
Substrates and products: ATP + acetate + CoA -> AMP + diphosphate + acetyl-CoA; ATP + butyrate + CoA -> AMP + diphosphate + butyryl-CoA; no enzyme activity is detected using fatty acids with 5-8 carbon chains or 3-hydroxybutyrate as substrates
Cofactors: ATP
KM: 0.19 mM for propanoate (at pH 8.0 and 37°C); 3.7 mM for Butyrate (at pH 8.0 and 37°C); 5.4 mM for acetate (at pH 8.0 and 37°C)
Expression: up-regulated (enzyme expression and activity are significantly increased by fasting)
Localisation: mitochondrion (mitochondrial matrix)
Source tissue: kidney; liver (highest expression); soleus muscle
Subunits: x * 72000, SDS-PAGE; x * 74700, calculated from amino acid sequence
Cloning: expressed in Escherichia coli, HeLa cells, and Hep-G2 cells
Names used: ACSS3; Propionyl-CoA synthetase

Luo, H.; Zhou, D.; Liu, X.; Nie, Z.; Quiroga-Sanchez, D.; Chang, Y. Production of 3-hydroxypropionic acid via the propionyl-CoA pathway using recombinant Escherichia coli strains (2016), PLoS ONE, 11, e0156286 .
Organisms: Escherichia coli
Protein: prpE (P77495)
Natural substrates and products: ATP + propanoate + CoA -> AMP + diphosphate + propanoyl-CoA
Cofactors: ATP
Names used: Propionyl-CoA synthetase; PrpE